MAFF (MAF bZIP transcription factor F)
Homo sapiens, CollecTRI2

Regulator class: DNA-binding transcription factor
Content: signed links from curated resources and from text mining of abstracts (ExTRI2); counts in brackets are statements of an increase or a decrease

Activated targets (8):
- ACE2 (angiotensin converting enzyme 2): ExTRI2; PMID 35778545
- CSF3 (colony stimulating factor 3): ExTRI2; PMID 30669188
- CXCL16 (C-X-C motif chemokine ligand 16): ExTRI2; PMID 37486064
- GCLC (glutamate-cysteine ligase catalytic subunit): GOA; PMID 12490281
- HBB (hemoglobin subunit beta): ExTRI2; PMID 12490281
- HBG1 (hemoglobin subunit gamma 1): ExTRI2; PMID 12490281
- NQO1 (NAD(P)H quinone dehydrogenase 1): ExTRI2; PMID 16135796
- OXTR (oxytocin receptor): ExTRI2, HTRI, TRRUST, DoRothEA_A (2 up, 0 down); PMID 10527846, 16549056

Repressed targets (12):
- OCLN (occludin): ExTRI2; PMID 32322670
- LDLR (low density lipoprotein receptor): ExTRI2 (1 up, 1 down); PMID 33626882, 36144244
- NXPH3 (neurexophilin 3): ExTRI2; PMID 30379099
- SULF1 (sulfatase 1): ExTRI2; PMID 30379099
- MAFB (MAF bZIP transcription factor B): ExTRI2; PMID 30379099
- TJP1 (tight junction protein 1): ExTRI2; PMID 32322670
- NPHS2 (NPHS2 stomatin family member, podocin): ExTRI2; PMID 30379099
- TFPI2 (tissue factor pathway inhibitor 2): ExTRI2; PMID 29757260
- IL6 (interleukin 6): ExTRI2, CytReg (1 up, 1 down); PMID 24994901, 37486064
- WT1 (WT1 transcription factor): ExTRI2; PMID 30379099
- PTPRO (protein tyrosine phosphatase receptor type O): ExTRI2; PMID 30379099
- CLDN5 (claudin 5): ExTRI2; PMID 32322670

Targets with no sign in the literature, given a positive sign by the database's default rules (5):
- CXCL1 (C-X-C motif chemokine ligand 1): ExTRI2; PMID 30669188
- DLD (dihydrolipoamide dehydrogenase): ExTRI2; PMID 12490281
- IL11 (interleukin 11): ExTRI2; PMID 34262028
- MYC (MYC proto-oncogene, bHLH transcription factor): ExTRI2; PMID 35369066
- NFE2L2 (NFE2 like bZIP transcription factor 2): ExTRI2; PMID 28222515
